Organism: Escherichia coli K-12 MG1655

## Pathways
phospholipid biosynthesis (CL(19:0cycv8c/16:0/16:0/17:0cycw7c)) (PW001324); phospholipid biosynthesis (CL(19:0cycv8c/16:0/16:1(9Z)/19:0cycv8c)) (PW001326); phospholipid biosynthesis (CL(19:0cycv8c/16:0/17:0cycw7c/16:0)) (PW001331); phospholipid biosynthesis (CL(19:0cycv8c/16:0/17:0cycw7c/17:0cycw7c)) (PW001332); phospholipid biosynthesis (CL(19:0cycv8c/16:0/17:0cycw7c/19:0cycv8c)) (PW001333); phospholipid biosynthesis (CL(19:0cycv8c/16:0/18:1(9Z)/19:0cycv8c)) (PW001334); phospholipid biosynthesis (CL(19:0cycv8c/16:0/19:0cycv8c/14:0)) (PW001340); phospholipid biosynthesis (CL(19:0cycv8c/16:0/19:0cycv8c/16:1(9Z))) (PW001341); phospholipid biosynthesis (CL(19:0cycv8c/16:0/19:0cycv8c/17:0cycw7c)) (PW001372); phospholipid biosynthesis (CL(19:0cycv8c/16:0/19:0cycv8c/18:1(9Z))) (PW001373); phospholipid biosynthesis (CL(19:0cycv8c/16:1(9Z)/14:0/14:0)) (PW001374); phospholipid biosynthesis (CL(19:0cycv8c/16:1(9Z)/14:0/16:1(9Z))) (PW001375); phospholipid biosynthesis (CL(19:0cycv8c/16:1(9Z)/14:0/19:0cycv8c)) (PW001376); phospholipid biosynthesis (CL(19:0cycv8c/16:1(9Z)/16:1(9Z)/14:0)) (PW001377); phospholipid biosynthesis (CL(19:0cycv8c/16:1(9Z)/16:1(9Z)/17:0cycw7c)) (PW001383); phospholipid biosynthesis (CL(19:0cycv8c/16:1(9Z)/17:0cycw7c/16:1(9Z))) (PW001384); phospholipid biosynthesis (CL(19:0cycv8c/16:1(9Z)/17:0cycw7c/17:0cycw7c)) (PW001385); phospholipid biosynthesis (CL(19:0cycv8c/16:1(9Z)/17:0cycw7c/19:0cycv8c)) (PW001386); phospholipid biosynthesis (CL(19:0cycv8c/16:1(9Z)/18:1(9Z)/19:0cycv8c)) (PW001387); phospholipid biosynthesis (CL(19:0cycv8c/16:1(9Z)/19:0cycv8c/14:0)) (PW001388); phospholipid biosynthesis (CL(19:0cycv8c/16:1(9Z)/19:0cycv8c/16:1(9Z))) (PW001394); phospholipid biosynthesis (CL(19:0cycv8c/16:1(9Z)/19:0cycv8c/17:0cycw7c)) (PW001395); phospholipid biosynthesis (CL(19:0cycv8c/16:1(9Z)/19:0cycv8c/18:1(9Z))) (PW001396); phospholipid biosynthesis (CL(19:0cycv8c/17:0cycw7c/14:0/14:0)) (PW001397); phospholipid biosynthesis (CL(19:0cycv8c/17:0cycw7c/14:0/17:0cycw7c)) (PW001403); phospholipid biosynthesis (CL(19:0cycv8c/17:0cycw7c/14:0/19:0cycv8c)) (PW001404); phospholipid biosynthesis (CL(19:0cycv8c/17:0cycw7c/17:0cycw7c/14:0)) (PW001405); phospholipid biosynthesis (CL(19:0cycv8c/17:0cycw7c/17:0cycw7c/19:0cycv8c)) (PW001406); phospholipid biosynthesis (CL(19:0cycv8c/17:0cycw7c/19:0cycv8c/14:0)) (PW001407); phospholipid biosynthesis (CL(19:0cycv8c/17:0cycw7c/19:0cycv8c/17:0cycw7c)) (PW001408); phospholipid biosynthesis (CL(19:0cycv8c/18:1(9Z)/14:0/14:0)) (PW001414); phospholipid biosynthesis (CL(19:0cycv8c/18:1(9Z)/14:0/18:1(9Z))) (PW001415); phospholipid biosynthesis (CL(19:0cycv8c/18:1(9Z)/14:0/19:0cycv8c)) (PW001420); phospholipid biosynthesis (CL(19:0cycv8c/18:1(9Z)/17:0cycw7c/17:0cycw7c)) (PW001422); phospholipid biosynthesis (CL(19:0cycv8c/18:1(9Z)/17:0cycw7c/18:1(9Z))) (PW001423); phospholipid biosynthesis (CL(19:0cycv8c/18:1(9Z)/18:1(9Z)/14:0)) (PW001424); phospholipid biosynthesis (CL(19:0cycv8c/18:1(9Z)/18:1(9Z)/17:0cycw7c)) (PW001426); phospholipid biosynthesis (CL(19:0cycv8c/18:1(9Z)/19:0cycv8c/14:0)) (PW001428); phospholipid biosynthesis (CL(19:0cycv8c/19:0cycv8c/14:0/14:0)) (PW001432); phospholipid biosynthesis (CL(19:0cycv8c/19:0cycv8c/14:0/15:0cyclo)) (PW001433); phospholipid biosynthesis (CL(19:0cycv8c/19:0cycv8c/14:0/16:0)) (PW001434); phospholipid biosynthesis (CL(19:0cycv8c/19:0cycv8c/14:0/16:1(9Z))) (PW001435); phospholipid biosynthesis (CL(19:0cycv8c/19:0cycv8c/14:0/17:0cycw7c)) (PW001436); phospholipid biosynthesis (CL(19:0cycv8c/19:0cycv8c/14:0/18:1(9Z))) (PW001438); phospholipid biosynthesis (CL(19:0cycv8c/19:0cycv8c/14:0/19:0cycv8c)) (PW001443); phospholipid biosynthesis (CL(19:0cycv8c/19:0cycv8c/17:0cycw7c/14:0)) (PW001444); phospholipid biosynthesis (CL(19:0cycv8c/19:0cycv8c/17:0cycw7c/16:0)) (PW001445); phospholipid biosynthesis (CL(19:0cycv8c/19:0cycv8c/17:0cycw7c/16:1(9Z))) (PW001446); phospholipid biosynthesis (CL(19:0cycv8c/19:0cycv8c/17:0cycw7c/17:0cycw7c)) (PW001447); phospholipid biosynthesis (CL(19:0cycv8c/19:0cycv8c/19:0cycv8c/14:0)) (PW001448); phospholipid biosynthesis (CL(19:0cycw8c/10:0/10:0/10:0)) (PW001994); phospholipid biosynthesis (CL(19:1(9Z)/16:1(9Z)/19:1(9Z)/16:1(9Z))) (PW001995); phospholipid biosynthesis (CL(19:iso/10:0(3-OH)/10:0/10:0)) (PW001996); phospholipid biosynthesis (CL(19:iso/10:0(3-OH)/19:iso/10:0(3-OH))) (PW001997); phospholipid biosynthesis (CL(19:iso/10:0/19:iso/10:0)) (PW001998); phospholipid biosynthesis (CL(19:iso/12:0(3-OH)/12:0/12:0)) (PW001999); phospholipid biosynthesis (CL(19:iso/12:0(3-OH)/19:iso/12:0(3-OH))) (PW002000); phospholipid biosynthesis (CL(19:iso/12:0/19:iso/12:0)) (PW002001); phospholipid biosynthesis (CL(19:iso/14:0(3-OH)/14:0/14:0)) (PW002002); phospholipid biosynthesis (CL(19:iso/14:0(3-OH)/19:iso/14:0(3-OH))) (PW002004); phospholipid biosynthesis (CL(19:iso/14:0/14:0/14:0)) (PW002005); phospholipid biosynthesis (CL(19:iso/14:0/19:iso/14:0)) (PW002006); phospholipid biosynthesis (CL(19:iso/17:0cycw7c/19:0/19:0)) (PW002007); phospholipid biosynthesis (CL(19:iso/19:0cycv8c/19:0/19:0)) (PW002008); phospholipid biosynthesis (CL(19:iso/19:iso/19:iso/19:iso)) (PW002009); phospholipid biosynthesis (PE(16:0/10:0(3-OH))) (PW001741); phospholipid biosynthesis (PE(16:0/12:0(3-OH))) (PW001744); phospholipid biosynthesis (PE(16:0/18:0)) (PW001748); phospholipid biosynthesis (PE(16:0/19:iso)) (PW001751); phospholipid biosynthesis (PE(16:1(9Z)/10:0(3-OH))) (PW001753); phospholipid biosynthesis (PE(16:1(9Z)/12:0(3-OH))) (PW001755); phospholipid biosynthesis (PE(16:1(9Z)/18:0)) (PW001758); phospholipid biosynthesis (PE(16:1(9Z)/19:iso)) (PW001760); phospholipid biosynthesis (PE(18:0/14:0)) (PW001765); phospholipid biosynthesis (PE(18:0/16:0)) (PW001767); phospholipid biosynthesis (PE(18:0/16:1(9Z))) (PW001770); phospholipid biosynthesis (PE(18:0/18:0)) (PW001772); phospholipid biosynthesis (PE(18:0/18:1(9Z))) (PW001774); phospholipid biosynthesis (PE(18:1(9Z)/10:0(3-OH))) (PW001779); phospholipid biosynthesis (PE(18:1(9Z)/12:0(3-OH))) (PW001780); phospholipid biosynthesis (PE(19:iso/10:0)) (PW001786); phospholipid biosynthesis (PE(19:iso/12:0)) (PW001787); phospholipid biosynthesis CDP-DG(10:0/10:0) I (PW001743); phospholipid biosynthesis CDP-DG(10:0/10:0) II (PW001815); phospholipid biosynthesis CDP-DG(10:0/10:0) III (PW001816); phospholipid biosynthesis CDP-DG(10:0/10:0) IV (PW001817); phospholipid biosynthesis CDP-DG(10:0/12:0) (PW001746); phospholipid biosynthesis CDP-DG(10:0/12:0) II (PW001818); phospholipid biosynthesis CDP-DG(10:0/12:0) III (PW001819); phospholipid biosynthesis CDP-DG(10:0/12:0) IV (PW001820); phospholipid biosynthesis CDP-DG(10:0/14:0) (PW001747); phospholipid biosynthesis CDP-DG(10:0/14:0) II (PW001821); phospholipid biosynthesis CDP-DG(10:0/14:0) III (PW001822); phospholipid biosynthesis CDP-DG(10:0/14:0) IV (PW001823); phospholipid biosynthesis CDP-DG(10:0/15:0) (PW001749); phospholipid biosynthesis CDP-DG(10:0/15:0) II (PW001826); phospholipid biosynthesis CDP-DG(10:0/15:0) III (PW001825); phospholipid biosynthesis CDP-DG(10:0/16:0) (PW001750); phospholipid biosynthesis CDP-DG(10:0/16:0) II (PW001827); phospholipid biosynthesis CDP-DG(10:0/16:1(9Z)) (PW001752); phospholipid biosynthesis CDP-DG(10:0/16:1(9Z)) II (PW001828); phospholipid biosynthesis CDP-DG(10:0/18:0) (PW001754); phospholipid biosynthesis CDP-DG(10:0/18:0) III (PW001833); phospholipid biosynthesis CDP-DG(10:0/18:1(9Z)) (PW001756); phospholipid biosynthesis CDP-DG(10:0/19:1(9Z)) (PW001763); phospholipid biosynthesis CDP-DG(10:0/19:1(9Z)) II (PW001829); phospholipid biosynthesis CDP-DG(10:0/19:1(9Z)) III (PW001830); phospholipid biosynthesis CDP-DG(10:0/19:1(9Z)) IV (PW001831); phospholipid biosynthesis CDP-DG(10:0/19:1(9Z)) V (PW001832); phospholipid biosynthesis CDP-DG(12:0/10:0) (PW001764); phospholipid biosynthesis CDP-DG(12:0/10:0) II (PW001834); phospholipid biosynthesis CDP-DG(12:0/10:0) III (PW001835); phospholipid biosynthesis CDP-DG(12:0/10:0) IV (PW001844); phospholipid biosynthesis CDP-DG(12:0/14:0) (PW001768); phospholipid biosynthesis CDP-DG(12:0/14:0) II (PW001836); phospholipid biosynthesis CDP-DG(12:0/14:0) III (PW001837); phospholipid biosynthesis CDP-DG(12:0/14:0) IV (PW001840); phospholipid biosynthesis CDP-DG(12:0/15:0) (PW001769); phospholipid biosynthesis CDP-DG(12:0/15:0) II (PW001838); phospholipid biosynthesis CDP-DG(12:0/15:0) III (PW001839); phospholipid biosynthesis CDP-DG(12:0/16:0) (PW001771); phospholipid biosynthesis CDP-DG(12:0/16:0) II (PW001841); phospholipid biosynthesis CDP-DG(12:0/16:1(9Z)) (PW001773); phospholipid biosynthesis CDP-DG(12:0/16:1(9Z)) II (PW001842); phospholipid biosynthesis CDP-DG(12:0/18:0) (PW001775); phospholipid biosynthesis CDP-DG(12:0/18:1(9Z)) (PW001777); phospholipid biosynthesis CDP-DG(12:0/18:1(9Z)) II (PW001843); phospholipid biosynthesis CDP-DG(12:0/19:1(9Z)) (PW001778); phospholipid biosynthesis CDP-DG(12:0/19:1(9Z)) II (PW001848); phospholipid biosynthesis CDP-DG(12:0/19:1(9Z)) III (PW001847); phospholipid biosynthesis CDP-DG(12:0/19:1(9Z)) IV (PW001846); phospholipid biosynthesis CDP-DG(12:0/19:1(9Z)) V (PW001845); phospholipid biosynthesis CDP-DG(14:0/10:0) (PW001793); phospholipid biosynthesis CDP-DG(14:0/10:0) II (PW001852); phospholipid biosynthesis CDP-DG(14:0/10:0) III (PW001851); phospholipid biosynthesis CDP-DG(14:0/10:0) IV (PW001850); phospholipid biosynthesis CDP-DG(14:0/12:0) (PW001794); phospholipid biosynthesis CDP-DG(14:0/12:0) II (PW001855); phospholipid biosynthesis CDP-DG(14:0/12:0) III (PW001854); phospholipid biosynthesis CDP-DG(14:0/12:0) IV (PW001853); phospholipid biosynthesis CDP-DG(14:0/15:0) (PW001795); phospholipid biosynthesis CDP-DG(14:0/15:0) II (PW001857); phospholipid biosynthesis CDP-DG(14:0/18:0) (PW001802); phospholipid biosynthesis CDP-DG(14:0/18:1(9Z)) (PW001803); phospholipid biosynthesis CDP-DG(14:0/19:1(9Z)) (PW001804); phospholipid biosynthesis CDP-DG(14:0/19:1(9Z)) II (PW001858); phospholipid biosynthesis CDP-DG(15:0/10:0) (PW001805); phospholipid biosynthesis CDP-DG(15:0/10:0) II (PW001859); phospholipid biosynthesis CDP-DG(15:0/12:0) (PW001806); phospholipid biosynthesis CDP-DG(15:0/12:0) II (PW001861); phospholipid biosynthesis CDP-DG(15:0/12:0) III (PW001862); phospholipid biosynthesis CDP-DG(15:0/14:0) (PW001807); phospholipid biosynthesis CDP-DG(15:0/15:0) (PW001808); phospholipid biosynthesis CDP-DG(15:0/16:0) (PW001809); phospholipid biosynthesis CDP-DG(15:0/16:1(9Z)) (PW001810); phospholipid biosynthesis CDP-DG(15:0/18:0) (PW001811); phospholipid biosynthesis CDP-DG(15:0/18:1(9Z)) (PW001812); phospholipid biosynthesis CDP-DG(15:0/19:1(9Z)) (PW001813); phospholipid biosynthesis CDP-DG(16:0/10:0) (PW001814); phospholipid biosynthesis CL(14:0/15:0cyclo/14:0/17:0cycw7c) (PW001029); phospholipid biosynthesis CL(14:0/16:0/14:0/14:0) (PW001031); phospholipid biosynthesis CL(14:0/16:0/14:0/16:0) (PW001032); phospholipid biosynthesis CL(14:0/16:0/14:0/16:1(9Z)) (PW001871); phospholipid biosynthesis CL(14:0/16:0/14:0/18:1(9Z)) (PW001033); phospholipid biosynthesis CL(14:0/16:0/14:0/19:0cycv8c) (PW001035); phospholipid biosynthesis CL(14:0/16:0/16:1(9Z)/14:0) (PW001036); phospholipid biosynthesis CL(14:0/16:0/18:1(9Z)/14:0) (PW001037); phospholipid biosynthesis CL(14:0/16:0/19:0cycv8c/14:0) (PW001038); phospholipid biosynthesis CL(14:0/16:1(9Z)/14:0/16:1(9Z)) (PW001039); phospholipid biosynthesis CL(14:0/16:1(9Z)/14:0/18:1(9Z)) (PW001040); phospholipid biosynthesis CL(14:0/16:1(9Z)/14:0/19:0cycv8c) (PW001041); phospholipid biosynthesis CL(14:0/16:1(9Z)/18:1(9Z)/14:0) (PW001042); phospholipid biosynthesis CL(14:0/16:1(9Z)/19:0cycv8c/14:0) (PW001043); phospholipid biosynthesis CL(14:0/18:1(9Z)/14:0/14:0) (PW001044); phospholipid biosynthesis CL(14:0/18:1(9Z)/14:0/17:0cycw7c) (PW001045); phospholipid biosynthesis CL(14:0/18:1(9Z)/14:0/18:1(9Z)) (PW001046); phospholipid biosynthesis CL(14:0/18:1(9Z)/14:0/19:0cycv8c) (PW001047); phospholipid biosynthesis CL(14:0/18:1(9Z)/17:0cycw7c/14:0) (PW001048); phospholipid biosynthesis CL(14:0/18:1(9Z)/19:0cycv8c/14:0) (PW001049); phospholipid biosynthesis CL(14:0/19:0cycv8c/14:0/17:0cycw7c) (PW001050); phospholipid biosynthesis CL(14:0/19:0cycv8c/14:0/19:0cycv8c) (PW001051); phospholipid biosynthesis CL(14:0/19:0cycv8c/17:0cycw7c/14:0) (PW001052); phospholipid biosynthesis CL(15:0cyclo/14:0/14:0/17:0cycw7c) (PW001053); phospholipid biosynthesis CL(15:0cyclo/14:0/16:1(9Z)/16:1(9Z)) (PW001054); phospholipid biosynthesis CL(15:0cyclo/14:0/17:0cycw7c/14:0) (PW001055); phospholipid biosynthesis CL(15:0cyclo/14:0/17:0cycw7c/17:0cycw7c) (PW001056); phospholipid biosynthesis CL(15:0cyclo/14:0/18:1(9Z)/18:1(9Z)) (PW001057); phospholipid biosynthesis CL(15:0cyclo/14:0/19:0cycv8c/19:0cycv8c) (PW001058); phospholipid biosynthesis CL(15:0cyclo/15:0cyclo/14:0/16:0) (PW001059); phospholipid biosynthesis CL(15:0cyclo/15:0cyclo/14:0/16:1(9Z)) (PW001060); phospholipid biosynthesis CL(15:0cyclo/15:0cyclo/14:0/18:1(9Z)) (PW001061); phospholipid biosynthesis CL(15:0cyclo/15:0cyclo/14:0/19:0cycv8c) (PW001062); phospholipid biosynthesis CL(15:0cyclo/15:0cyclo/16:0/14:0) (PW001066); phospholipid biosynthesis CL(15:0cyclo/15:0cyclo/16:0/16:1(9Z)) (PW001063); phospholipid biosynthesis CL(15:0cyclo/15:0cyclo/16:0/17:0cycw7c) (PW001067); phospholipid biosynthesis CL(15:0cyclo/15:0cyclo/16:0/18:1(9Z)) (PW001069); phospholipid biosynthesis CL(15:0cyclo/15:0cyclo/16:0/19:0cycv8c) (PW001070); phospholipid biosynthesis CL(15:0cyclo/15:0cyclo/16:1(9Z)/14:0) (PW001071); phospholipid biosynthesis CL(15:0cyclo/15:0cyclo/16:1(9Z)/16:0) (PW001072); phospholipid biosynthesis CL(15:0cyclo/15:0cyclo/16:1(9Z)/16:1(9Z)) (PW001068); phospholipid biosynthesis CL(15:0cyclo/15:0cyclo/16:1(9Z)/17:0cycw7c) (PW001073); phospholipid biosynthesis CL(15:0cyclo/15:0cyclo/16:1(9Z)/18:1(9Z)) (PW001074); phospholipid biosynthesis CL(15:0cyclo/15:0cyclo/16:1(9Z)/19:0cycv8c) (PW001075); phospholipid biosynthesis CL(15:0cyclo/15:0cyclo/17:0cycw7c/16:0) (PW001076); phospholipid biosynthesis CL(15:0cyclo/15:0cyclo/17:0cycw7c/16:1(9Z)) (PW001077); phospholipid biosynthesis CL(15:0cyclo/15:0cyclo/17:0cycw7c/17:0cycw7c) (PW001078); phospholipid biosynthesis CL(15:0cyclo/15:0cyclo/17:0cycw7c/18:1(9Z)) (PW001079); phospholipid biosynthesis CL(15:0cyclo/15:0cyclo/17:0cycw7c/19:0cycv8c) (PW001080); phospholipid biosynthesis CL(15:0cyclo/15:0cyclo/18:1(9Z)/14:0) (PW001081); phospholipid biosynthesis CL(15:0cyclo/15:0cyclo/18:1(9Z)/16:1(9Z)) (PW001083); phospholipid biosynthesis CL(15:0cyclo/15:0cyclo/18:1(9Z)/17:0cycw7c) (PW001084); phospholipid biosynthesis CL(15:0cyclo/15:0cyclo/18:1(9Z)/18:1(9Z)) (PW001085); phospholipid biosynthesis CL(15:0cyclo/15:0cyclo/18:1(9Z)/19:0cycv8c) (PW001086); phospholipid biosynthesis CL(15:0cyclo/15:0cyclo/19:0cycv8c/14:0) (PW001087); phospholipid biosynthesis CL(15:0cyclo/15:0cyclo/19:0cycv8c/15:0cyclo) (PW001088); phospholipid biosynthesis CL(15:0cyclo/15:0cyclo/19:0cycv8c/16:0) (PW001089); phospholipid biosynthesis CL(15:0cyclo/15:0cyclo/19:0cycv8c/16:1(9Z)) (PW001090); phospholipid biosynthesis CL(15:0cyclo/15:0cyclo/19:0cycv8c/17:0cycw7c) (PW001091); phospholipid biosynthesis CL(15:0cyclo/15:0cyclo/19:0cycv8c/18:1(9Z)) (PW001092); phospholipid biosynthesis CL(15:0cyclo/15:0cyclo/19:0cycv8c/19:0cycv8c) (PW001093); phospholipid biosynthesis CL(15:0cyclo/16:0/14:0/15:0cyclo) (PW001094); phospholipid biosynthesis CL(15:0cyclo/16:0/15:0cyclo/14:0) (PW001095); phospholipid biosynthesis CL(15:0cyclo/16:0/15:0cyclo/16:1(9Z)) (PW001096); phospholipid biosynthesis CL(15:0cyclo/16:0/15:0cyclo/17:0cycw7c) (PW001097); phospholipid biosynthesis CL(15:0cyclo/16:0/15:0cyclo/18:1(9Z)) (PW001098); phospholipid biosynthesis CL(15:0cyclo/16:0/15:0cyclo/19:0cycv8c) (PW001099); phospholipid biosynthesis CL(15:0cyclo/16:0/16:0/16:0) (PW001100); phospholipid biosynthesis CL(15:0cyclo/16:0/16:0/16:1(9Z)) (PW001102); phospholipid biosynthesis CL(15:0cyclo/16:0/16:0/17:0cycw7c) (PW001103); phospholipid biosynthesis CL(15:0cyclo/16:0/16:0/18:1(9Z)) (PW001104); phospholipid biosynthesis CL(15:0cyclo/16:0/16:0/19:0cycv8c) (PW001105); phospholipid biosynthesis CL(15:0cyclo/16:0/16:1(9Z)/15:0cyclo) (PW001107); phospholipid biosynthesis CL(15:0cyclo/16:0/16:1(9Z)/16:0) (PW001106); phospholipid biosynthesis CL(15:0cyclo/16:0/16:1(9Z)/16:1(9Z)) (PW001108); phospholipid biosynthesis CL(15:0cyclo/16:0/17:0cycw7c/15:0cyclo) (PW001101); phospholipid biosynthesis CL(15:0cyclo/16:0/17:0cycw7c/16:0) (PW001109); phospholipid biosynthesis CL(15:0cyclo/16:0/17:0cycw7c/17:0cycw7c) (PW001110); phospholipid biosynthesis CL(15:0cyclo/16:0/18:1(9Z)/15:0cyclo) (PW001111); phospholipid biosynthesis CL(15:0cyclo/16:0/18:1(9Z)/16:0) (PW001112); phospholipid biosynthesis CL(15:0cyclo/16:0/18:1(9Z)/18:1(9Z)) (PW001113); phospholipid biosynthesis CL(15:0cyclo/16:0/19:0cycv8c/16:0) (PW001115); phospholipid biosynthesis CL(15:0cyclo/16:0/19:0cycv8c/19:0cycv8c) (PW001116); phospholipid biosynthesis CL(15:0cyclo/16:1(9Z)/14:0/15:0cyclo) (PW001117); phospholipid biosynthesis CL(15:0cyclo/16:1(9Z)/14:0/16:1(9Z)) (PW001118); phospholipid biosynthesis CL(15:0cyclo/16:1(9Z)/15:0cyclo/14:0) (PW001119); phospholipid biosynthesis CL(15:0cyclo/16:1(9Z)/15:0cyclo/16:1(9Z)) (PW001120); phospholipid biosynthesis CL(15:0cyclo/16:1(9Z)/15:0cyclo/17:0cycw7c) (PW001121); phospholipid biosynthesis CL(15:0cyclo/16:1(9Z)/15:0cyclo/18:1(9Z)) (PW001122); phospholipid biosynthesis CL(15:0cyclo/16:1(9Z)/15:0cyclo/19:0cycv8c) (PW001123); phospholipid biosynthesis CL(15:0cyclo/16:1(9Z)/16:0/16:0) (PW001124); phospholipid biosynthesis CL(15:0cyclo/16:1(9Z)/16:0/16:1(9Z)) (PW001125); phospholipid biosynthesis CL(15:0cyclo/16:1(9Z)/16:1(9Z)/14:0) (PW001126); phospholipid biosynthesis CL(15:0cyclo/16:1(9Z)/16:1(9Z)/15:0cyclo) (PW001127); phospholipid biosynthesis CL(15:0cyclo/16:1(9Z)/16:1(9Z)/16:0) (PW001128); phospholipid biosynthesis CL(15:0cyclo/16:1(9Z)/16:1(9Z)/16:1(9Z)) (PW001129); phospholipid biosynthesis CL(15:0cyclo/16:1(9Z)/16:1(9Z)/17:0cycw7c) (PW001130); phospholipid biosynthesis CL(15:0cyclo/16:1(9Z)/16:1(9Z)/18:1(9Z)) (PW001131); phospholipid biosynthesis CL(15:0cyclo/16:1(9Z)/16:1(9Z)/19:0cycv8c) (PW001132); phospholipid biosynthesis CL(15:0cyclo/16:1(9Z)/17:0cycw7c/15:0cyclo) (PW001133); phospholipid biosynthesis CL(15:0cyclo/16:1(9Z)/17:0cycw7c/16:1(9Z)) (PW001134); phospholipid biosynthesis CL(15:0cyclo/16:1(9Z)/17:0cycw7c/17:0cycw7c) (PW001135); phospholipid biosynthesis CL(15:0cyclo/16:1(9Z)/18:1(9Z)/15:0cyclo) (PW001136); phospholipid biosynthesis CL(15:0cyclo/16:1(9Z)/18:1(9Z)/16:1(9Z)) (PW001137); phospholipid biosynthesis CL(15:0cyclo/16:1(9Z)/18:1(9Z)/18:1(9Z)) (PW001138); phospholipid biosynthesis CL(15:0cyclo/16:1(9Z)/19:0cycv8c/15:0cyclo) (PW001139); phospholipid biosynthesis CL(15:0cyclo/16:1(9Z)/19:0cycv8c/16:1(9Z)) (PW001140); phospholipid biosynthesis CL(15:0cyclo/16:1(9Z)/19:0cycv8c/19:0cycv8c) (PW001141); phospholipid biosynthesis CL(15:0cyclo/17:0cycw7c/14:0/14:0) (PW001142); phospholipid biosynthesis CL(15:0cyclo/17:0cycw7c/14:0/17:0cycw7c) (PW001143); phospholipid biosynthesis CL(15:0cyclo/17:0cycw7c/15:0cyclo/17:0cycw7c) (PW001144); phospholipid biosynthesis CL(15:0cyclo/17:0cycw7c/16:0/16:0) (PW001145); phospholipid biosynthesis CL(15:0cyclo/17:0cycw7c/16:0/17:0cycw7c) (PW001146); phospholipid biosynthesis CL(15:0cyclo/17:0cycw7c/16:1(9Z)/16:1(9Z)) (PW001147); phospholipid biosynthesis CL(15:0cyclo/17:0cycw7c/16:1(9Z)/17:0cycw7c) (PW001148); phospholipid biosynthesis CL(15:0cyclo/17:0cycw7c/17:0cycw7c)/16:0) (PW001151); phospholipid biosynthesis CL(15:0cyclo/17:0cycw7c/17:0cycw7c/14:0) (PW001149); phospholipid biosynthesis CL(15:0cyclo/17:0cycw7c/17:0cycw7c/15:0cyclo) (PW001150); phospholipid biosynthesis CL(15:0cyclo/17:0cycw7c/17:0cycw7c/16:1(9Z)) (PW001152); phospholipid biosynthesis CL(15:0cyclo/17:0cycw7c/17:0cycw7c/17:0cycw7c) (PW001153); phospholipid biosynthesis CL(15:0cyclo/17:0cycw7c/17:0cycw7c/18:1(9Z)) (PW001154); phospholipid biosynthesis CL(15:0cyclo/17:0cycw7c/17:0cycw7c/19:0cycv8c) (PW001155); phospholipid biosynthesis CL(15:0cyclo/17:0cycw7c/18:1(9Z)/17:0cycw7c) (PW001156); phospholipid biosynthesis CL(15:0cyclo/17:0cycw7c/18:1(9Z)/18:1(9Z)) (PW001157); phospholipid biosynthesis CL(15:0cyclo/17:0cycw7c/19:0cycv8c/17:0cycw7c) (PW001158); phospholipid biosynthesis CL(15:0cyclo/18:1(9Z)/14:0/15:0cyclo) (PW001159); phospholipid biosynthesis CL(15:0cyclo/18:1(9Z)/14:0/18:1(9Z)) (PW001160); phospholipid biosynthesis CL(15:0cyclo/18:1(9Z)/15:0cyclo/14:0) (PW001161); phospholipid biosynthesis CL(15:0cyclo/18:1(9Z)/15:0cyclo/17:0cycw7c) (PW001162); phospholipid biosynthesis CL(15:0cyclo/18:1(9Z)/15:0cyclo/18:1(9Z)) (PW001163); phospholipid biosynthesis CL(15:0cyclo/18:1(9Z)/15:0cyclo/19:0cycv8c) (PW001164); phospholipid biosynthesis CL(15:0cyclo/18:1(9Z)/16:0/16:0) (PW001165); phospholipid biosynthesis CL(15:0cyclo/18:1(9Z)/16:0/18:1(9Z)) (PW001166); phospholipid biosynthesis CL(15:0cyclo/18:1(9Z)/16:1(9Z)/16:1(9Z)) (PW001167); phospholipid biosynthesis CL(15:0cyclo/18:1(9Z)/16:1(9Z)/18:1(9Z)) (PW001168); phospholipid biosynthesis CL(15:0cyclo/18:1(9Z)/17:0cycw7c/15:0cyclo) (PW001169); phospholipid biosynthesis CL(15:0cyclo/18:1(9Z)/17:0cycw7c/17:0cycw7c) (PW001170); phospholipid biosynthesis CL(15:0cyclo/18:1(9Z)/17:0cycw7c/18:1(9Z)) (PW001171); phospholipid biosynthesis CL(15:0cyclo/18:1(9Z)/18:1(9Z)/14:0) (PW001172); phospholipid biosynthesis CL(15:0cyclo/18:1(9Z)/18:1(9Z)/15:0cyclo) (PW001173); phospholipid biosynthesis CL(15:0cyclo/18:1(9Z)/18:1(9Z)/16:0) (PW001174); phospholipid biosynthesis CL(15:0cyclo/18:1(9Z)/18:1(9Z)/16:1(9Z)) (PW001175); phospholipid biosynthesis CL(15:0cyclo/18:1(9Z)/18:1(9Z)/17:0cycw7c) (PW001176); phospholipid biosynthesis CL(15:0cyclo/18:1(9Z)/18:1(9Z)/18:1(9Z)) (PW001177); phospholipid biosynthesis CL(15:0cyclo/18:1(9Z)/18:1(9Z)/19:0cycv8c) (PW001178); phospholipid biosynthesis CL(15:0cyclo/18:1(9Z)/19:0cycv8c/15:0cyclo) (PW001179); phospholipid biosynthesis CL(15:0cyclo/18:1(9Z)/19:0cycv8c/18:1(9Z)) (PW001180); phospholipid biosynthesis CL(15:0cyclo/18:1(9Z)/19:0cycv8c/19:0cycv8c) (PW001181); phospholipid biosynthesis CL(15:0cyclo/19:0cycv8c/14:0/15:0cyclo) (PW001182); phospholipid biosynthesis CL(15:0cyclo/19:0cycv8c/14:0/19:0cycv8c) (PW001183); phospholipid biosynthesis CL(15:0cyclo/19:0cycv8c/15:0cyclo/14:0) (PW001184); phospholipid biosynthesis CL(15:0cyclo/19:0cycv8c/15:0cyclo/17:0cycw7c) (PW001187); phospholipid biosynthesis CL(15:0cyclo/19:0cycv8c/15:0cyclo/19:0cycv8c) (PW001188); phospholipid biosynthesis CL(15:0cyclo/19:0cycv8c/16:0/16:0) (PW001189); phospholipid biosynthesis CL(15:0cyclo/19:0cycv8c/16:0/19:0cycv8c) (PW001190); phospholipid biosynthesis CL(15:0cyclo/19:0cycv8c/16:1(9Z)/16:1(9Z)) (PW001191); phospholipid biosynthesis CL(15:0cyclo/19:0cycv8c/16:1(9Z)/19:0cycv8c) (PW001192); phospholipid biosynthesis CL(15:0cyclo/19:0cycv8c/17:0cycw7c/15:0cyclo) (PW001193); phospholipid biosynthesis CL(15:0cyclo/19:0cycv8c/17:0cycw7c/17:0cycw7c) (PW001195); phospholipid biosynthesis CL(15:0cyclo/19:0cycv8c/18:1(9Z)/18:1(9Z)) (PW001196); phospholipid biosynthesis CL(15:0cyclo/19:0cycv8c/18:1(9Z)/19:0cycv8c) (PW001197)

Protein: 1-acyl-sn-glycerol-3-phosphate acyltransferase (plsC, b3018, UniProt P26647); also called 1-AGP acyltransferase, 1-AGPAT, Lysophosphatidic acid acyltransferase, LPAAT, Phosphatidic acid synthase, PA synthase (part 2 of 3)